BAEC protocol
Homo sapiens, Comparative Toxicogenomics Database, MeSH C051019

BAEC protocol affects the expression of protein:
- NPPA, NPPB (PMID 16856907)
